Caption: The anaerobic pathway of unsaturated fatty acid biosynthesis in E. coli. The 3-hydroxylacyl-ACP intermediate is dehydrated by either FabA or FabZ. FabA catalyzes the first committed step in UFA synthesis, the isomerization of the double bond of the 10-carbon intermediate. 3-Ketoacyl-ACP synthase I (KASI or FabB) is required for condensation of malonyl-ACP with the cis-3-C10:1-ACP. Further elongation of the unsaturated fatty acyl-ACP intermediates can be carried out by either FabB or FabF (KAS II) to produce a 16-carbon monounsaturated fatty acid, palmitoleate. Elongation of 16:1 to 18:1 is catalyzed by KAS II. However, at high temperatures (42 °C), KAS II is inactive and palmitoleate accumulates. The major UFA species are shaded. The R1 group is CH3-(CH2)5.
Paper: The Lactococcus lactis FabF Fatty Acid Synthetic Enzyme Can Functionally Replace both the FabB and FabF proteins of Escherichia coli and the FabH protein of Lactococcus lactis. Rachael M. Morgan-Kiss, et al. Arch Microbiol. ;190(4):427. PMC2823297, F1
Pathway figure: The anaerobic pathway of unsaturated fatty acid biosynthesis in E
